Reaction: UDP (MNXM1102128) + Digalactosyl-diacylglycerol(n-C18 2) (MNXM147092) = UDP-alpha-D-galactose (MNXM1104754) + 1,2-Diacyl-3-beta-D-galactosyl-sn-glycerol (n-C18 2) (MNXM146474)
Not balanced or not checked.

The same reaction in each source database:
- BiGG: UDP C9H11N2O12P2 + Digalactosyl-diacylglycerol(n-C18 2) = UDPgalactose + 1,2-Diacyl-3-beta-D-galactosyl-sn-glycerol (n-C18 2)

Names: Digalactosyldiacylglycerol synthase (n-C18 2)

Source identifiers: BiGG DGDG182_9_12
MetaNetX MNXR97270
